acetyl-CoA synthetase

Organism: Saccharomyces cerevisiae S288C

Subunits:
acetate--CoA ligase 1 (ACS1, UniProt Q01574), EC 6.2.1.1. Catalyzes the production of acetyl-CoA. Provides the acetyl-CoA source for histone acetylation in the nucleus. "Aerobic" isozyme of acetyl-coenzyme A synthetase, which supports growth on nonfermentable carbon sources such as glycerol and ethanol. May be required for assimilation of ethanol and acetate.
acetate--CoA ligase ACS2  (ACS2, UniProt P52910), EC 6.2.1.1. Catalyzes the production of acetyl-CoA. Provides the acetyl-CoA source for histone acetylation in the nucleus. "Anaerobic" isozyme of acetyl-coenzyme A synthetase, which is required for growth on fermentable carbon sources such as glucose. May be involved in the PDH (pyruvate dehydrogenase complex) bypass.

Reactions catalysed:
Acetyl-CoA + Adenosine monophosphate <=> Coenzyme A + Acetyl adenylate
Acetyl adenylate + Pyrophosphate <=> Acetic acid + Adenosine triphosphate